Organism: Aspergillus sclerotiorum

Member: FAD-dependent monooxygenase resA, gene resA, UniProt P0DXV5, EC 1.-.-.-
  Cofactors: FAD
  Function: FAD-dependent monooxygenase; part of the gene cluster that mediates the biosynthesis of the tetrahydropyranyl antifungal agent restricticin that acts as an inhibitor of CYP51 and blocks the ergosterol biosynthesis (PubMed:39105744). The highly reducing polyketide synthase resH, the short chain dehydrogenase resG, the cyclase resF, the FAD-dependent monooxygenase resA and the enoylreductase resD are required to generate the first stable intermediate desmethylrestrictinol. ResH with resD biosynthesize the first polyketide chain intermediate that is reduced by resG, followed by epoxidation by resA before 6-endo cyclization via epoxide opening by resF leads to desmethylrestrictinol. The methyltransferase resE then catalyzes the C4 O-methylation of desmethylrestrictinol to produce restrictinol, and the nonribosomal peptide synthetase resC catalyzes the C3 esterification of restrictinol with glycine that leads to restricticin (By similarity).
  Evidence for the pathway: experimental (PMID:39105744)
Member: Nonribosomal peptide synthetase resC, gene resC, UniProt P0DXV3, EC 6.3.2.-
  restrictinol + glycine + H(+) => restricticin + H2O [RHEA:81535] PMID:39105744
  Cofactors: pantetheine 4'-phosphate
  Evidence for the pathway: experimental (PMID:39105744)
Member: Trans-enoyl reductase resD, gene resD, UniProt P0DXV9, EC 1.-.-.-
  Function: Trans-enoyl reductase; part of the gene cluster that mediates the biosynthesis of the tetrahydropyranyl antifungal agent restricticin that acts as an inhibitor of CYP51 and blocks the ergosterol biosynthesis (PubMed:39105744). The highly reducing polyketide synthase resH, the short chain dehydrogenase resG, the cyclase resF, the FAD-dependent monooxygenase resA and the enoylreductase resD are required to generate the first stable intermediate desmethylrestrictinol. ResH with resD biosynthesize the first polyketide chain intermediate that is reduced by resG, followed by epoxidation by resA before 6-endo cyclization via epoxide opening by resF leads to desmethylrestrictinol. The methyltransferase resE then catalyzes the C4 O-methylation of desmethylrestrictinol to produce restrictinol, and the nonribosomal peptide synthetase resC catalyzes the C3 esterification of restrictinol with glycine that leads to restricticin (By similarity).
  Evidence for the pathway: experimental (PMID:39105744)
Member: O-methyltransferase resE, gene resE, UniProt P0DXV1, EC 2.1.1.-
  desmethylrestrictinol + S-adenosyl-L-methionine => restrictinol + S-adenosyl-L-homocysteine + H(+) [RHEA:81531] PMID:39105744
  Function: O-methyltransferase; part of the gene cluster that mediates the biosynthesis of the tetrahydropyranyl antifungal agent restricticin that acts as an inhibitor of CYP51 and blocks the ergosterol biosynthesis (PubMed:39105744). Within the pathway, resE uses S-adenosylmethionine to methylate position C4 of desmethylrestrictinol to produce restrictinol (By similarity). The highly reducing polyketide synthase resH, the short chain dehydrogenase resG, the cyclase resF, the FAD-dependent monooxygenase resA and the enoylreductase resD are required to generate the first stable intermediate desmethylrestrictinol. ResH with resD biosynthesize the first polyketide chain intermediate that is reduced by resG, followed by epoxidation by resA before 6-endo cyclization via epoxide opening by resF leads to desmethylrestrictinol. The methyltransferase resE then catalyzes the C4 O-methylation of desmethylrestrictinol to produce restrictinol, and the nonribosomal peptide synthetase resC catalyzes the C3 esterification of restrictinol with glycine that leads to restricticin (By similarity).
  Evidence for the pathway: experimental (PMID:39105744)
Member: Terpene cyclase resF, gene resF, UniProt P0DXW0, EC 5.4.99.-
  Location: Membrane; Multi-pass membrane protein
  Function: Cyclase; part of the gene cluster that mediates the biosynthesis of the tetrahydropyranyl antifungal agent restricticin that acts as an inhibitor of CYP51 and blocks the ergosterol biosynthesis (PubMed:39105744). The highly reducing polyketide synthase resH, the short chain dehydrogenase resG, the cyclase resF, the FAD-dependent monooxygenase resA and the enoylreductase resD are required to generate the first stable intermediate desmethylrestrictinol. ResH with resD biosynthesize the first polyketide chain intermediate that is reduced by resG, followed by epoxidation by resA before 6-endo cyclization via epoxide opening by resF leads to desmethylrestrictinol. The methyltransferase resE then catalyzes the C4 O-methylation of desmethylrestrictinol to produce restrictinol, and the nonribosomal peptide synthetase resC catalyzes the C3 esterification of restrictinol with glycine that leads to restricticin (By similarity).
  Evidence for the pathway: experimental (PMID:39105744)
Member: Short chain dehydrogenase resG, gene resG, UniProt P0DXW2, EC 1.1.1.-
  Function: Short chain dehydrogenase; part of the gene cluster that mediates the biosynthesis of the tetrahydropyranyl antifungal agent restricticin that acts as an inhibitor of CYP51 and blocks the ergosterol biosynthesis (PubMed:39105744). The highly reducing polyketide synthase resH, the short chain dehydrogenase resG, the cyclase resF, the FAD-dependent monooxygenase resA and the enoylreductase resD are required to generate the first stable intermediate desmethylrestrictinol. ResH with resD biosynthesize the first polyketide chain intermediate that is reduced by resG, followed by epoxidation by resA before 6-endo cyclization via epoxide opening by resF leads to desmethylrestrictinol. The methyltransferase resE then catalyzes the C4 O-methylation of desmethylrestrictinol to produce restrictinol, and the nonribosomal peptide synthetase resC catalyzes the C3 esterification of restrictinol with glycine that leads to restricticin (By similarity).
  Evidence for the pathway: experimental (PMID:39105744)
Member: Highly reducing polyketide synthase resH, gene resH, UniProt P0DXV7, EC 1.-.-.-, 2.3.1.-
  Cofactors: pantetheine 4'-phosphate
  Function: Highly reducing polyketide synthase; part of the gene cluster that mediates the biosynthesis of the tetrahydropyranyl antifungal agent restricticin that acts as an inhibitor of CYP51 and blocks the ergosterol biosynthesis (PubMed:39105744). The highly reducing polyketide synthase resH, the short chain dehydrogenase resG, the cyclase resF, the FAD-dependent monooxygenase resA and the enoylreductase resD are required to generate the first stable intermediate desmethylrestrictinol. ResH with resD biosynthesize the first polyketide chain intermediate that is reduced by resG, followed by epoxidation by resA before 6-endo cyclization via epoxide opening by resF leads to desmethylrestrictinol. The methyltransferase resE then catalyzes the C4 O-methylation of desmethylrestrictinol to produce restrictinol, and the nonribosomal peptide synthetase resC catalyzes the C3 esterification of restrictinol with glycine that leads to restricticin (By similarity).
  Evidence for the pathway: experimental (PMID:39105744)

Pathway: Antifungal biosynthesis in Aspergillus sclerotiorum.
